pdgfba (ZFIN:ZDB-GENE-050208-525)
Organism: Danio rerio
Type: Gene Ontology causal activity model

Annotated activities:
- pdgfba acts causally upstream of or within angiogenesis [PMID 20593033]
- pdgfba acts causally upstream of or within blood vessel morphogenesis [PMID 20593033]
- pdgfba acts causally upstream of or within tissue regeneration [PMID 16869712]
- pdgfba acts causally upstream of or within regulation of DNA replication [PMID 16869712]